metalloprotease
KEGG ortholog K07387
EC: 3.4.24.-

Functional classification
- KEGG Orthology (KO) > Brite Hierarchies > Protein families: metabolism > Peptidases and inhibitors
- Peptidases and inhibitors > Metallo peptidases > Family M48: Ste24 endopeptidase family

Genes in model organisms
- Escherichia coli K-12 MG1655: ycaL, loiP
- Pseudomonas aeruginosa PAO1: PA0277

Cross-references
- COG: COG0501

References
- Lutticke C et al. E. coli LoiP (YggG), a metalloprotease hydrolyzing Phe-Phe bonds. Mol Biosyst 8:1775-82 (2012) PMID:22491786
- Soltes GR et al. Distinctive Roles for Periplasmic Proteases in the Maintenance of Essential Outer Membrane Protein Assembly. J Bacteriol 199:e00418-17 (2017) PMID:28784813
